# 6-phosphogluconolactonase (gene PGLS, UniProt O95336, HMDBP00327, locus 19p13.2); also called 6PGL

Organism: Homo sapiens
Type: enzyme
EC: 3.1.1.31
Location: Cytoplasm
General function: Involved in 6-phosphogluconolactonase activity
Specific function: Hydrolysis of 6-phosphogluconolactone to 6-phosphogluconate.

## Reactions
6-Phosphonoglucono-D-lactone + Water = 6-Phosphogluconic acid (experimental data; R02035)
6-phospho-D-glucono-1,5-lactone + Water = 6-Phosphogluconic acid (experimental data)

## Pathways
Glucose-6-phosphate dehydrogenase deficiency (SMP00518); Pentose phosphate pathway (map00030); pentose phosphate pathway; Ribose-5-phosphate isomerase deficiency (SMP00519); Transaldolase deficiency (SMP00520); Warburg Effect (SMP00654)

## Associated metabolites
Gluconolactone; 6-Phosphogluconic acid; 6-Phosphonoglucono-D-lactone; Phenol; Magnesium; Water

## Gene Ontology
Biological process: pentose-phosphate shunt; pentose-phosphate shunt, oxidative branch
Cellular component: cytosol
Function: hydrolase activity, acting on ester bonds; catalytic activity; hydrolase activity; carboxylesterase activity; 6-phosphogluconolactonase activity
Molecular function: 6-phosphogluconolactonase activity; monosaccharide binding
Process: metabolic process; primary metabolic process; carbohydrate metabolic process; small molecule metabolic process; alcohol metabolic process; monosaccharide metabolic process; hexose metabolic process; glucose metabolic process; glucose catabolic process; pentose-phosphate shunt

## References
PMID 15489334, PMID 19608861, PMID 19413330, PMID 10518023